Microbial-Derived Toll-like Receptor Agonism in Cancer Treatment and Progression
Microbial-Derived Toll-like Receptor Agonism in Cancer Treatment and Progression. Eileena F. Giurini, et al. Cancers (Basel). 2022 Jun;14(12):2923. PMC9221178, F4

TLR-MAPK/ERK signaling in the progression or regression of cancer. MAPK/ERK pathway activation can occur through MyD88-dependent or MyD88-independent TRIF signaling. The MyD88-dependent and -independent signaling converges in the activation of the TAK1 complex. Following the activation of the TAK1 complex, MEKK1/2, MKK4/7, and MKK3/6 are activated. MEKK1/2, MKK4/7, and MKK3/6 activation leads to the activation of ERK1/2, JNK, and p38 MAPK, respectively. Signaling from ERK1/2, JNK, and p38 MAPK can promote tumor growth or inhibition, APC modulation, angiogenesis, and metastasis. Created with Biorender.com.

Automatic matches of the figure's words to Homo sapiens gene names (unchecked): TLR4, TIRAP, MYD88, IRAK1, IRAK4, TRAF6, TAB2, TAB1, APC, TLR3
Automatic matches of the figure's words to Mus musculus gene names (unchecked): Tlr4, Tirap, Myd88, Irak1, Irak4, Traf6, Tab2, Tab1, Apc, Tlr3
